SEED subsystem: Fructoselysine (Amadori product) utilization pathway

The metabolism of the glycation product fructose-epsilon-lysine in Escherichia coli involves its ATP-dependent phosphorylation by a specific kinase (FrlD), followed by the conversion of fructoselysine 6-phosphate into glucose 6-phosphate and lysine by fructoselysine-6-phosphate deglycase (FrlB), which is distantly related to the isomerase domain of glucosamine-6-phosphate synthase.

The frl (fructoselysine) operon encodes fructoselysine 6-kinase and fructoselysine 6-phosphate deglycase, allowing the conversion of fructoselysine into glucose 6-phosphate and lysine. The third enzyme encoded by this operon catalyses the metal-dependent reversible interconversion of fructoselysine with its C-3 epimer, psicoselysine.

======REFERENCES: ==============

1. Wiame E, Delpierre G, Collard F, Van Schaftingen E.. Identification of a pathway for the utilization of the Amadori product fructoselysine in Escherichia coli.J Biol Chem. 2002 Nov 8;277(45):42523-9. PMID: 12147680

2. Wiame E, Lamosa P, Santos H, Van Schaftingen E.. Identification of glucoselysine-6-phosphate deglycase, an enzyme involved in the metabolism of the fructation product glucoselysine. Biochem J. 2005 Dec 1;392(Pt 2):263-9. PMID: 16153181

3. Wiame E, Van Schaftingen E. Fructoselysine 3-epimerase, an enzyme involved in the metabolism of the unusual Amadori compound psicoselysine in Escherichia coli. Biochem J. 2004 Mar 15;378(Pt 3):1047-52. PMID: 14641112

4. Gemayel R, Fortpied J, Rzem R, Vertommen D, Veiga-da-Cunha M, Van Schaftingen E. Many fructosamine 3-kinase homologues in bacteria are ribulosamine/erythrulosamine 3-kinases potentially involved in protein deglycation. FEBS J. 2007 Sep;274(17):4360-74. PMID: 17681011

Literature:
Identification of glucoselysine-6-phosphate deglycase, an enzyme involved in the metabolism of the fructation product glucoselysine. Wiame E The Biochemical journal 2005 Dec 1, PMID 16153181
Identification of a pathway for the utilization of the Amadori product fructoselysine in Escherichia coli. Wiame E The Journal of biological chemistry 2002 Nov 8, PMID 12147680